Organism: Homo sapiens

Ligands in cell-cell communication lists:
CSF1 (Macrophage colony-stimulating factor 1): listed by Qiao 2014
ERBB2 (Receptor tyrosine-protein kinase erbB-2): listed by OmniPath ligrecextra
KLRD1 (Natural killer cells antigen CD94): listed by OmniPath ligrecextra; most lists have ligand and receptor the other way round; PMID 16189514, 8046333

Receptor: HLA-B
Protein name: HLA class I histocompatibility antigen, B alpha chain